# RNA pyrophosphohydrolase (rppH, PA0336); also called (Di)nucleoside polyphosphate hydrolase, Ap5A pyrophosphatase

Organism: Pseudomonas aeruginosa PAO1
Location: Cytoplasmic
General function: Involved in hydrolase activity
Specific function: Master regulator of 5'-dependent mRNA decay. Accelerates the degradation of transcripts by removing pyrophosphate from the 5'-end of triphosphorylated RNA, leading to a more labile monophosphorylated state that can stimulate subsequent ribonuclease cleavage. Preferentially hydrolyzes diadenosine penta-phosphate with ATP as one of the reaction products. Also able to hydrolyze diadenosine hexa- and tetra-phosphate. Has no activity on diadenosine tri-phosphate, ADP-ribose, NADH and UDP- glucose. In the meningitis causing strain E.coli K1, has been shown to play a role in HBMEC (human brain microvascular endothelial cells) invasion in vitro

## Metabolites
Pyrophosphate; Water

## Gene Ontology
Function: catalytic activity; hydrolase activity